Regulon: glmS regulon
Organism: Clostridium phytofermentans ISDg
Source: RegPrecise 3
Regulator type: RNA regulatory element
Size: 1 genes in 1 operons
Method: comparative genomics reconstruction; positions are relative to the first gene's start codon
Biological process: Amino sugar metabolism
Effector: Glucosamine-6-phosphate
Regulator family: RF00234
Regulog: glmS - Clostridiaceae

Regulated operons:
Operon glmS
  Element: AGATAAAATTAGCGC... at -209 (score 67)
  glmS: Glucosamine--fructose-6-phosphate aminotransferase [isomerizing] (EC 2.6.1.16)
